Text mining of the figure suggests these Homo sapiens genes: CTNNB1, APC, TF, MMP14, MMP7

Caption: A simplified diagrammatic representation of WNT signalling pathway: During inactive state β-catenin and Cadherin form a conjugate that combine with other factors like Casein kinase 1 CK1, Glycogen synthase kinase 3 GSK3, APC, Axin, which are degraded with the help of a β-trcp protein. Apparently, in the active phase the WNT signalling helps β-catenin to transduce from the membrane while it forms the complex at the same time stimulation of Dishevelled protein results in inhibition of GSK3 and frees the β-catenin, this unbundled β-catenin accumulates in the cytoplasm and target genes like MMP7, MMP14, RAS, FSP1 and alters their mechanism leading to myofibroblast activation causing excess ECM deposition.
Paper: Lung fibrosis: Post-COVID-19 complications and evidences. Rishabh Hirawat, et al. Int Immunopharmacol. 2022 Nov 4 ;116:109418-109418. PMC9633631, F3
Pathway figure: Lung fibrosis: Post-COVID-19 complications and evidences
